DLD (dihydrolipoamide dehydrogenase)
Signalling relations curated in SPIKE. Organism: Homo sapiens.

Interacts with: GRB2 (Y2H) [PMID 17145710]; PDHX (Y2H) [PMID 17145710]